Listeria monocytogenes 10403S: enzymatic reactions outside pathways, EC 1.2

Source: 10403s_RastCyc

Reactions:
- imidazole acetaldehyde + H2O + NAD+ <=> 4-imidazoleacetate + NADH + 2 H+ (EC 1.2.1.3; RXN-10089)
   enzyme: FIG033980: Alcohol dehydrogenase (EC 1.1.1.1), encoded by LMRG_00461, LMRG_00617
- methylmalonate semialdehyde + coenzyme A + NAD+ + H2O <=> propanoyl-CoA + bicarbonate + NADH + H+ (EC 1.2.1.27; 1.2.1.27-RXN)
   enzyme: Methylmalonate-semialdehyde dehydrogenase, encoded by LMRG_00076
- H+ + pyruvate + lipoamide <=> S-acetyldihydrolipoamide + CO2 (EC 1.2.4.1; PYRUVATEDECARB-RXN)
   enzyme: Pyruvate dehydrogenase E1 component alpha subunit (EC 1.2.4.1), encoded by LMRG_00514
   enzyme: Pyruvate dehydrogenase E1 component beta subunit (EC 1.2.4.1), encoded by LMRG_00515
- H+ + pyruvate + phosphate + oxygen <=> acetylphosphate + CO2 + hydrogen peroxide (EC 1.2.3.3; 1.2.3.3-RXN)
   enzyme: pyruvate oxidase, encoded by LMRG_00411; evidence: computational
- 4-methyl-2-oxopentanoate + an [apo BCAA dehydrogenase E2 protein] N6-lipoyl-L-lysine + H+ <=> a [apo BCAA dehydrogenase E2 protein] N6-S-[3-methylbutanoyl]dihydrolipoyl-L-lysine + CO2 (EC 1.2.4.4; KETOISOCAPROATE-RXN)
   enzyme: Branched-chain alpha-keto acid dehydrogenase, E1 component, beta subunit (EC 1.2.4.4), encoded by LMRG_00823
   enzyme: Branched-chain alpha-keto acid dehydrogenase, E1 component, alpha subunit (EC 1.2.4.4), encoded by LMRG_00822
- a ferricytochrome  b1 + formate <=> a ferrocytochrome  b1 + CO2 + H+ (EC 1.2.2.1; FORMATE-DEHYDROGENASE-CYTOCHROME-RXN)
   enzyme: Formate dehydrogenase related protein, encoded by LMRG_02681
- an oxidized flavodoxin + coenzyme A + pyruvate + H+ <=> a reduced flavodoxin + CO2 + acetyl-CoA (EC 1.2.99; PYFLAVOXRE-RXN)
   enzyme: Pyruvate-flavodoxin oxidoreductase (EC 1.2.7.-), encoded by LMRG_02252
- an [apo BCAA dehydrogenase E2 protein] N6-lipoyl-L-lysine + (S)-3-methyl-2-oxopentanoate <=> an [apo BCAA dehydrogenase E2 protein] N6-S-[2-methylbutanoyl]dihydrolipoyl-L-lysine + CO2 (EC 1.2.4.4; METHYLVALERATE-RXN)
   enzyme: Branched-chain alpha-keto acid dehydrogenase, E1 component, beta subunit (EC 1.2.4.4), encoded by LMRG_00823
   enzyme: Branched-chain alpha-keto acid dehydrogenase, E1 component, alpha subunit (EC 1.2.4.4), encoded by LMRG_00822
